EC 2.3.1.78, heparan-alpha-glucosaminide N-acetyltransferase (SABIO-RK enzyme)
Other names: acetyl-CoA:heparan-alpha-D-glucosaminide N-acetyltransferase; acetyl-CoA:alpha-glucosaminide N-acetyltransferase
Class: Transferases > Acyltransferases > Acyltransferases

Reactions measured:
- Acetyl-CoA + Heparan sulfate alpha-D-glucosaminide <-> Coenzyme A + Heparan sulfate N-acetyl-alpha-D-glucosaminide
- Acetyl-CoA + beta-D-Glucosamine <-> Coenzyme A + N-Acetyl-beta-D-galactosamine